Differential Expression Analysis for Pathways
Differential Expression Analysis for Pathways. Winston A. Haynes, et al. PLoS Comput Biol. 2013 Mar;9(3):e1002967. PMC3597535, F10

Maximally differentially expressed path identification by DEAP on the Notch signalling pathway. Pathway image is from PANTHER , . The path shaded in purple was identified by DEAP as the most differentially expressed. Numerical values are log-expression ratios from the Interferon microarray study , .
